colleterpenol biosynthetic gene cluster (FunBGCs FBGC00488)

Organism: Colletotrichum gloeosporioides ES026
Core enzymes: chimeric TS

Genes, in cluster order
- CgCS (757 aa, +): terpene synthase CgCS

References: PMID 35650436, doi:10.1038/s41586-022-04773-3